One subsystem of Sco-GEM, a genome-scale metabolic model of Streptomyces coelicolor A3(2): 1 reaction and 1 gene.
The model file names no subsystems; reactions are grouped by the subsystem or pathway that their identifiers have in BiGG, VMH, KEGG or MetaCyc, so a group may be only a fragment of its pathway.

- ATP + trans-cinnamate + Coenzyme A => AMP + (E)-cinnamoyl-CoA + Diphosphate in the cytoplasm. cinnamate:CoA ligase;trans-cinnamate:CoA ligase, encoded by G_SCO4383 [SCO4383].

Subsystem: Phenylpropanoid biosynthesis